Transcription factor: SPP1 (secreted phosphoprotein 1)
Species: Homo sapiens
Database: OmniPath curated transcription factor targets

Targets, with the resources that list them (1):
- ZNF225 (zinc finger protein 225): KEGG
